MNXR116624: RXN-10984.c

Reaction: 1D-myo-inositol 1,3,4,6-tetrakisphosphate (MNXM1104928) + H(+) (MNXM1) + ADP (MNXM40333) = 1D-myo-inositol 3,4,6-trisphosphate (MNXM114099) + ATP (MNXM3)
Mass and charge balanced.
EC numbers: 2.7.1.159 (inositol-1,3,4-trisphosphate 5/6-kinase)

The same reaction in each source database:
- MetaCyc RXN-10984: D-myo-inositol (3,4,6)-trisphosphate + ATP => D-myo-inositol (1,3,4,6)-tetrakisphosphate + ADP + H+
- Rhea 70287: 1D-myo-inositol 3,4,6-trisphosphate + ATP = 1D-myo-inositol 1,3,4,6-tetrakisphosphate + ADP + H(+)
- ModelSEED rxn21284 (RXN-10984.c): ATP + 1D-myo-inositol (3,4,6)-trisphosphate = ADP + H+ + Inositol 1,3,4,6-tetrakisphosphate
